tricin biosynthesis

Organisms with evidence: Oryza sativa, Perilla frutescens
Source: PlantCyc 17.0

Identifier: PWY-7995
Pathway class: Flavonol Biosynthesis
Linked pathways: (2S)-naringenin -> flavonoid biosynthesis
Expected taxonomic range: Magnoliopsida
References: PMID 26082402, 20730995, 25667313, 17350657, 17089164, 22705359, 20006366, 17943312

Summary:
Tricin is a flavonoid typically distributed in sedges, palms, and grasses, including cereal crops such as rice (Oryza sativa), wheat (Triticum aestivum), barley (Hordeum vulgare), maize (Zea mays), and sorghum (Sorghum bicolor). It is found mostly as O-linked conjugates that serve as allelochemicals [PMID 20730995] and insect deterrents. Tricin is also found as a flavonoid monomer in monocot lignin, representing the first non-monolignol monomer involved in lignification [PMID 25667313]. Tricin is considered a major candidate to be developed as a nutraceutical because of its antioxidant [PMID 17350657], anticancer [PMID 17089164], anti-inflammatory [PMID 22705359], and cardiovascular-protective properties [PMID 20006366]. Tricin is produced in rice from the flavanone (2S)-naringenin, which is converted into the flavone apigenin. Two enzymatically distinct flavone synthases occur in plants - the soluble Fe2+/2-oxoglutarate-dependent dioxygenase EC 1.14.20.5, flavone synthase I, and the cytochrome P-450 EC 1.14.19.76, flavone synthase II. It has been shown that only the latter contributes to tricin formation, forming [PMID 26082402]. apigenin is hydroxylated at the C-3' position, followed by methylation of the hydroxyl group to form chrysoeriol. The main enzyme responsible for the hydroxylation is the cytochrmome P-450 CYP75B4, as a mutation in this gene results in complete absence of tricin derivatives [PMID 26082402]. The methylation can be catalyzed by a number of O-methyltransferases, such as ROMT-9 [PMID 26082402] and ROMT-15 [PMID 17943312]. CYP75B4 then catalyzes an additional hydroxylation, this time at position 5', forming selgin, which is methylated to tricin [PMID 26082402]. Note that tricin can also be formed from tricetin by the action of EC 2.1.1.175, tricin synthase, as described in tricetin methylation.

Steps:
1. (2S)-naringenin + a reduced [NADPH-hemoprotein reductase] + dioxygen => apigenin + an oxidized [NADPH-hemoprotein reductase] + H2O + H+ (EC 1.14.19.76; RXN-7650)
   enzyme: apigenin synthase [Oryza sativa], encoded by CYP93G1 (Os04g0101400); evidence: PMID 24843076. Note: In dicots, genes encoding EC 1.14.14.162, flavanone 2-hydroxylase and EC 1.14.19.76, flavone synthase II are very similar. A BLASTP search of the rice proteome for sequences with closest homology to CYP93G2, which encodes a flavanone 2-hydroxylase, identifed the CYP93G1 gene as a potential candidate for encoding EC 1.14.19.76, flavone synthase II. Like CYP93G2, with which it shares 60% identity, the CYP93G1 gene encodes a cytochrome P450 protein containing diagnostic signatures of a Pro hinge region, an oxygen-binding pocket, and a heme-binding motif. To characterize the protein, the coding region of the gene was expressed in the yeast Saccharomyces cerevisiae, and microsomes prepared from recombinant yeast cells were incubated with flavanone substrates in the presence of NADPH. CYP93G1-expressing microsomes catalyzed the conversion of (2S)-naringenin to apigenin and (2S)-eriodictyol to luteolin. In addition, the coding sequence of CYP93G1 was placed under the control of the cauliflower mosaic virus 35S promoter and transformed into the Arabidopsis thaliana transparent F3H mutant, which lacks EC 1.14.11.9, flavanone 3-dioxygenase. In addition, rice genes encoding EC 1.14.20.5, flavone synthase I were also transformed into the mutants. HPLC-MS/MS analysis detected the presence of the flavones apigenin, luteolin, and chrysoeriol (which are not naturally present in Arabidopsis) only in the CYP93G1 transgenic plants. The plants also contained different O-glycosides of the flavones. A mutant rice line lacking the gene function was derived from a hemizygous insertion parent that harbors a T-DNA insertion in the second exon of the gene. The mutants lacked tricin and its O-glycosides, and instead showed significant increases (2- to 60-fold) in the accumulation of different flavone C-glycosides. Thus CYP93G1 is essential for the biosynthesis of tricin-derived metabolites.
   enzyme: flavone synthase [Glycyrrhiza echinata], encoded by CYP93B2; inhibited by ancymidol, Fe2+; evidence: PMID 10652133. Note: The cDNA encoding flavone synthase II (CYP93B2) was isolated from Gerbera hybrida and its molecular function determined in yeast following recombinant expression of the protein. It has been shown for the first time that a gene (FNS) is directly correlated with an enzyme activity allocated to flavone biosynthesis but only in lines with dominant wild-type alleles and not recessive alleles (fns fns). The enzyme is an cytochrome P450 dependent monooxygenase catalyzing the 2,3-desaturation of flavanones such as naringenin and eriodictyol to form the corresponding flavones apigenin and luteolin, respectively.
   enzyme: apigenin synthase [Ocimum basilicum], encoded by CYP93B23; evidence: PMID 23184958. Note: CYP93B23 is a cytochrome p450 monooxygenase capabable of catalyzing the formation of apigenin from (2R)-naringenin when expressed in yeast microsomes. It also shows significantly lower levels of activty against sarukanetin (25%) and carthamidin-7-methyl ether (5%) while showing no activity against carthamidin-7-methyl ether under the same conditions.
2. apigenin + a reduced [NADPH-hemoprotein reductase] + dioxygen => luteolin + an oxidized [NADPH-hemoprotein reductase] + H2O (EC 1.14.14.82; RXN66-587)
   enzyme: apigenin 3'-monooxygenase [Oryza sativa], encoded by CYP75B3 (Os10g0320100); evidence: PMID 18726614. Note: The CYP75B3 gene of rice was considered a candidate for encoding EC 1.14.14.82, flavonoid 3′-monooxygenase, based on its homology to well-characterized ortholog from sorghum (82.8% identitiy). The gene was PCR-amplified from a cDNA clone and transformed into an Arabidopsis tt7 mutants, which are defective in this function, for complementation analysis. Transgenic tt7 mutants accumulate kaempferol as the major flavonol, but the recombinant strain over-expressing the rice gene accumulated quercetin as the major flavonol, indicating that CYP75B3 encodes an EC 1.14.14.82, flavonoid 3′-monooxygenase.
   enzyme: apigenin 3'-hydroxylase [Oryza sativa], encoded by CYP75B4 (Os10g0317900); evidence: PMID 26082402. Note: Analysis of rice metabolites indicated the presence of 5'-hydroxylated flavonoids. EC 1.14.14.81, flavanoid 3′,5′-hydroxylase, an enzyme responsible for 5' hydroxylation of flavonoids, is often encoded by members of the CYP75A family. The rice genome has only a single copy of a CYP75A member, CYP75A11. However, studies of that enzyme concluded that it does not have a flavonoid 3'- or 3',5'-hydroxylase activities. CYP75B4 is a close homolog of CYP75B3, which encodes EC 1.14.14.81, flavanoid 3′,5′-hydroxylase. A mutation in CYP75B4 results in complete absence of tricin derivatives. Instead, the mutant accumulated apigenin and luteolin. In addition, chrysoeriol was detected in the mutant, but not in the wild type. Taken together, these observations suggested that the CYP75B4 gene may encode a flavonoid 5'-hydroxylase. Complementation studies of the Arabidopsis tt7 mutants, which are defective in EC 1.14.14.82, flavonoid 3′-monooxygenase, revelaed that CYP75B4 restores this defficiency. It was also found that the enzyme was only able to introduce 3'-hydroxylation, but not 5'-hydroxylation, to the endogenous flavonoids in Arabidopsis. However, when the gene was co-expressed in Arabidopsis with the CYP93G1 gene, whose product produces flavones (not naturally produced by Arabidopsis), the recombinant plants produced the 5'-hydroxylated selgin and tricin, indicating that CYP75B4 also has a flavone 5'-hydroxylase activity. The 5'-hydroxylation of chrysoeriol to selgin was also demonstrated using microsomes from yeast expressing the CYP75B4 gene.
3. S-adenosyl-L-methionine + luteolin => H+ + S-adenosyl-L-homocysteine + chrysoeriol (EC 2.1.1.42; RXN-12616)
   enzyme: luteolin 3'-O-methyltransferase [Oryza sativa], encoded by ROMT-9 (Os08g0157500); evidence: PMID 8651913, 16412485, 26082402, 17943312. Note: The ROMT-9 gene of rice was the second rice O-methyltransferase (OMT)-encoding gene to be characterized, after the NOMT gene, which encodes EC 2.1.1.232, naringenin 7-O-methyltransferase and participates in sakuranetin biosynthesis. The ROMT-9 gene was one of 19 genes containing a class 2 OMT domain found in the rice genome. It has the same binding site as EC 2.1.1.68, caffeate O-methyltransferase from Medicago sativa except for one amino-acid difference, an L-valine instead of an L-isoleucine. The gene was expressed in root, stem and leaf tissue. The gene was amplified from cDNA with a His6 tag and expressed in Escherichia coli, and the recombinant protein was purified to near homogeneity. Incubation of the purified protein with several substrates showed that it methylated 3'-hydroxylated flavonoids, including the flavanols (-)-catechin, myricetin and (+)-taxifolin, the flavanone (2S)-eriodictyol, and the flavones quercetin and luteolin, but not on flavonoids that lacked a 3'-OH group. Analysis of the products confirmed that they were methylated on the 3'-OH group. Kinetic analysis determined that the enzyme prefers flavonol or flavone to flavanone substrates. The enzyme was also unable to act on tamarixetin, (a quercetin derivative with a 4' methoxy group), but could act on rhamnetin (a quercetin derivative with a 7-methoxy group). In that study it was reported that the enzyme could transfer only one methyl group to myricetin (which also contains a 5'-OH group) and could not produce further methylation in other positions ad thus the enzyme was defined as a flavonoid 3'-O-methyltransferase. A subsequent study determined that ROMT-9 participates in tricin biosynthesis in rice. A rice T-DNA insertion mutant for ROMT-9 showed 46% reduction in tricin accumulation compared with the wild-type, while luteolin and selgin were increased by 6 and 9.5 times, respectively. Interestingly, incubation of the purified methyltransferase with selgin resulted in its conversion to tricin, suggesting that ROMT-9 also has 5'-hydroxylase activity, contradictory to the previous report. However, it is possible that other methyltransferases are responsible for the 5'-hydroxylation reaction, as both ROMT-15 and -ROMT-17were reported to hydroxylate myricetin and tricetin on both the 3' and the 5' hydroxyl groups. EC 2.1.1.267, flavonoid 3′,5′-methyltransferase
   enzyme: luteolin 3'-O-methyltransferase [Oryza sativa], encoded by ROMT-15; evidence: PMID 16412485, 17943312. Note: The ROMT-15 gene was one of 19 genes an O-methyltransferase (OMT) domain found in the rice genome. It was one of only two class I OMTs, which resemble EC 2.1.1.104, caffeoyl-CoA O-methyltransferase. Real-time PCR showed that the gene was expressed in stem and roots more than in other tissues. The gene was later cloned with as a glutathione S-transferase (GST) tag and expressed in Escherichia coli, and the recombinant protein was purified. Assays with potential substrates showed that the enzyme was active with both trans-caffeoyl-CoA and flavonoids. had the highest activity with 7,8-dihydroxyflavone, followed by myricetin, trans-caffeoyl-CoA, luteolin, tricetin, and 5-hydroxyferulate. The enzyme could not utilize the flavanones (2S)-naringenin, (+)-taxifolin and (2S)-eriodictyol, the flavone apigenin, and the flavonol kaempferol, suggesting that 2,3-double bond and hydroxyl groups at positions 3' and 4' are both required for catalytic activity. When acting on most flavonoids, the enzyme catalyzed a 3'-hydroxylation. However, after acting on tricetin and on myricetin, forming selgin and laricitrin, respectively, the enzyme catalyzed the 5'-hydroxylation of the prduct, forming tricin and syringetin, respectively. This activity is known as EC 2.1.1.175, tricin synthase. Unlike the wheat enzyme EC 2.1.1.169, tricetin 3′,4′,5′-O-trimethyltransferase, the enzyme did not catalyze a third hydroxylation reaction on tricin. The activity of the enzyme is metal-dependent, and Mg2+ is the best cation for catalytic activity, followed by Co2+ and Mn2+.
   enzyme: luteolin 3'-O-methyltransferase [Ocimum basilicum], encoded by PFOMT-1; evidence: PMID 23747095. Note: PFOMT-1 is a promiscuous class 2 O-methyltransferase enzyme that can act on numerous flavonoids in vitro. Its transcript accumulates to high levels in trichomes of basil so it may participate in the biosynthesis of hydroxy- and methoxy-flavones, such as nevadensin found in these specialized cells. However, the activity of PFOMT-1 against pilosin, the putative nevadensin precursor cannot be verified experimentally because this compound is not commercially available. PFOMT-1 was originally tested against luteolin (100% activity), a potentially naturally occuring substrate, and it did show 3'-O-methyltransferase activity against this substrate as well as others, including luteolin 7-O-glucoside (57.3% activity), and quercetin (10.1% activity). Subsequent analyses demonstrated that it can also act on a 6-OH group (e.g. scutellarein (65.9% activity)) or a 5-OH group (e.g. ladanein (10.5% activity)). It can also methylate phenylpropanoids, such as caffeate (78.0% activity). But, it showed its highest activity with 7,8,4'-trihydroxyflavone (222.2% activity) and it methylated its 8-OH group. These analyses suggest that pilosin could be a substrate for this enzyme in trichomes where PFOMT-1 could produce nevadensin. Cirsiliol is another potential biologically relevant substrate, however, this seems less likely given the lower activity of PFOMT-1 (64.5% activity) with this compound.
   enzyme: luteolin 3'-O-methyltransferase [Chrysosplenium americanum], encoded by OMT2; evidence: PMID 9514654. Note: The cDNA encoding a 3'-O-methyltransferase (OMT1) which was able to methylate both flavonoids and phenylpropanoids has been identified through screening a cDNA library generated from shoot tips of Chrysosplenium americanum. The cDNA was heterologously expressed in Escherichia coli and partially purified. Biochemical analysis of the 3'-O-methyltransferase showed the capability of OMT2 to methylate phenylpropanoids such as 5-hydroxyferulate (100% relative activity) and trans-caffeate (41.5%) to yield sinapate and ferulate, respectively. In addition, the flavonol quercetin (26.1%) was O-methylated to isorhamnetin. Finally, providing the flavone luteolin (30.8%) as substrate resulted in the formation of chrysoeriol. OMT2 was very similar to another methyltransferase (OMT1) isolated from Chrysosplenium americanum. The two 3'-O-methyltransferases differed in only 3 amino acid residues. However, the catalytic properties of the two OMT's were rather different with OMT1 being twice as efficient with flavonols as OMT2 which indicates a possible interaction of one or more of those amino acids with the catalytic domain hence modifying the overall reaction rate. Although OMT2 catalyzed phenylpropanoids to a higher degree than OMT1 the Km and turnover values indicate a preference for flavonoids over phenylpropanoids.
   enzyme: luteolin O-methyltransferase [Arabidopsis thaliana], encoded by AT4G26220; evidence: PMID 23416302, 23644174. Note: The CCoAOMT7 (AT4G26220) gene of Arabidopsis thaliana col belongs to a group of Mg2+-dependent low molecular weight (23–27 kDa) methyltransferases with a preference for caffeoyl coenzyme A esters known as CCoAOMTs. The gene was cloned and functionally expressed in Escherichia coli, and the recombinant protein was purified to homogeneity. The purified protein was able to methylate trans-caffeoyl-CoA as expected, but was much more active with luteolin (3-fold) and quercetin (2-fold). The enzyme was also active with the flavanone (2S)-eriodictyol (at half the activity with trans-caffeoyl-CoA). Rather unusally, the enzyme could methylate this substrate at either the 3' or 4' positions,forming homoeriodictyol and (2S)-hesperetin, respectively. The was used as part of an engineered pathway for the production of scopoletin. The recombinant E. coli strain was able to produce 6.6 mg/L scopoletin in 60 h when 1 mM trans-caffeate was fed, indicating that the enzyme is functional in vivo and can utilize the Escherichia coli endogenous S-adenosyl-L-methionine as the methyl donor.
   enzyme: luteolin 3'-O-methyltransferase [Arabidopsis thaliana], encoded by AT4G26220; evidence: PMID 23416302, 23644174. Note: The CCoAOMT7 (AT4G26220) gene of Arabidopsis thaliana col belongs to a group of Mg2+-dependent low molecular weight (23–27 kDa) methyltransferases with a preference for caffeoyl coenzyme A esters known as CCoAOMTs. The gene was cloned and functionally expressed in Escherichia coli, and the recombinant protein was purified to homogeneity. The purified protein was able to methylate trans-caffeoyl-CoA as expected, but was much more active with luteolin (3-fold) and quercetin (2-fold). The enzyme was also active with the flavanone (2S)-eriodictyol (at half the activity with trans-caffeoyl-CoA). Rather unusally, the enzyme could methylate this substrate at either the 3' or 4' positions,forming homoeriodictyol and (2S)-hesperetin, respectively. The was used as part of an engineered pathway for the production of scopoletin. The recombinant E. coli strain was able to produce 6.6 mg/L scopoletin in 60 h when 1 mM trans-caffeate was fed, indicating that the enzyme is functional in vivo and can utilize the Escherichia coli endogenous S-adenosyl-L-methionine as the methyl donor.
   enzyme: luteolin 3'-O-methyltransferase [Chrysosplenium americanum], encoded by OMT1; evidence: PMID 9514654. Note: The cDNA encoding a 3'-O-methyltransferase (OMT1) which was able to methylate both flavonoids and phenylpropanoids has been identified through screening a cDNA library generated from shoot tips of Chrysosplenium americanum. The cDNA was heterologously expressed in Escherichia coli and partially purified. Biochemical analysis of the 3'-O-methyltransferase showed the capability of OMT1 to methylate phenylpropanoids such as 5-hydroxyferulate (100% relative activity) and trans-caffeate (51.9%) to yield sinapate and ferulate, respectively. In addition, the flavonol quercetin (68.7%) was O-methylated to isorhamnetin. Finally, providing the flavone luteolin (90.8%) as substrate resulted in the formation of chrysoeriol. OMT1 was very similar to another methyltransferase (OMT2) isolated from Chrysosplenium americanum. The two 3'-O-methyltransferases differed in only 3 amino acid residues. However, the catalytic properties of the two OMT's were rather different with OMT1 being twice as efficient with flavonols as OMT2 which indicates a possible interaction of one or more of those amino acids with the catalytic domain hence modifying the overall reaction rate.
   enzyme: luteolin 3'-O-methyltransferase [Glycine max], encoded by SOMT-9; evidence: PMID 16777424. Note: The cDNA encoding a flavonol 3;-O-methyltransferase (SOMT-9) was identified screening the TIGR soybean gene index and recombinantly expressed in Escherichia coli. The purified heterologous enzyme position-specifically methylated the 3'-position (B-ring) of quercetin forming isorhamnetin and also accepted luteolin with 98% relative activity yielding chrysoeriol. The O-methyltransferase (OMT) belongs to a new group of OMT's which is between class I and II regarding their molecular weight and prefers and turns over flavonoids more efficiently. The comparison with other OMT's shows that SOMT-9 maintains conserved divalent ion and co-substrate binding sites but has divergent substrate binding sites.
4. chrysoeriol + a reduced [NADPH-hemoprotein reductase] + dioxygen => selgin + an oxidized [NADPH-hemoprotein reductase] + H2O (EC 1.14.14.M29; RXN-19652)
   enzyme: chrysoeriol 5'-hydroxylase [Oryza sativa], encoded by CYP75B4 (Os10g0317900); evidence: PMID 26082402. Note: Analysis of rice metabolites indicated the presence of 5'-hydroxylated flavonoids. EC 1.14.14.81, flavanoid 3′,5′-hydroxylase, an enzyme responsible for 5' hydroxylation of flavonoids, is often encoded by members of the CYP75A family. The rice genome has only a single copy of a CYP75A member, CYP75A11. However, studies of that enzyme concluded that it does not have a flavonoid 3'- or 3',5'-hydroxylase activities. CYP75B4 is a close homolog of CYP75B3, which encodes EC 1.14.14.81, flavanoid 3′,5′-hydroxylase. A mutation in CYP75B4 results in complete absence of tricin derivatives. Instead, the mutant accumulated apigenin and luteolin. In addition, chrysoeriol was detected in the mutant, but not in the wild type. Taken together, these observations suggested that the CYP75B4 gene may encode a flavonoid 5'-hydroxylase. Complementation studies of the Arabidopsis tt7 mutants, which are defective in EC 1.14.14.82, flavonoid 3′-monooxygenase, revelaed that CYP75B4 restores this defficiency. It was also found that the enzyme was only able to introduce 3'-hydroxylation, but not 5'-hydroxylation, to the endogenous flavonoids in Arabidopsis. However, when the gene was co-expressed in Arabidopsis with the CYP93G1 gene, whose product produces flavones (not naturally produced by Arabidopsis), the recombinant plants produced the 5'-hydroxylated selgin and tricin, indicating that CYP75B4 also has a flavone 5'-hydroxylase activity. The 5'-hydroxylation of chrysoeriol to selgin was also demonstrated using microsomes from yeast expressing the CYP75B4 gene.
5. S-adenosyl-L-methionine + selgin => H+ + S-adenosyl-L-homocysteine + tricin (EC 2.1.1.169; RXN-11583)
   enzyme: flavonoid O-methyltransferase [Triticum aestivum], encoded by OMT2; evidence: PMID 16730127. Note: A cDNA clone was isolated from wheat leaf cDNA database. The cDNA encodes a gene called TaOMT2 whose product sequentially methylates tricetin. The methylated products were identified by thin layer chromatography and they are; 3'-O-methyltricetin, 3',5'-O-dimethyltricetin and 3',4',5'-O-trimethyltricetin. This single enzyme thus catalyzes the biosynthesis of tricin, tricetin and 3',4',5' -trimethyl ether.

Genes (12): CYP93G1, CYP93B2, CYP93B23, CYP75B3, CYP75B4, ROMT-9, ROMT-15, PFOMT-1, OMT2, AT4G26220, OMT1, SOMT-9
